Curated chemical-gene interactions, Comparative Toxicogenomics Database
Organism: Homo sapiens

The compound results in increased expression of mRNA:
- DICER1 (PMID 25351418)

The compound results in decreased activity of protein:
- EZH2 (PMID 23759589)

Effects on cell and tissue processes:
- the compound results in decreased cell growth, in Ovary, Epithelial Cells, Tumor Cells, Cultured (PMID 23759589)
- the compound results in decreased histone lysine N-methyltransferase activity, in Ovary, Epithelial Cells, Tumor Cells, Cultured (PMID 23759589)
- the compound results in decreased histone lysine N-methyltransferase activity, in Prostate, Cell Line, Tumor (PMID 24900432)
- the compound promotes the reaction [IFNG protein results in increased peptide antigen assembly with MHC class II protein complex], in HeLa Cells (PMID 30021835)
- KEAP1 protein promotes the reaction [the compound promotes the reaction [IFNG protein results in increased peptide antigen assembly with MHC class II protein complex]], in HeLa Cells (PMID 30021835)
- the compound results in increased positive regulation of apoptotic process, in Ovary, Epithelial Cells, Tumor Cells, Cultured (PMID 23759589)
- the compound results in decreased positive regulation of histone H3-K27 trimethylation, in MCF-7 Cells (PMID 25351418)

Compound: GSK343 (MeSH C586265)
